Trehalose biosynthesis in Saccharolobus solfataricus (Sulfolobus solfataricus)

Class: Glycan biosynthesis

Member: Malto-oligosyltrehalose trehalohydrolase, gene treZ, UniProt Q55088, EC 3.2.1.141
  hydrolysis of (1->4)-alpha-D-glucosidic linkage in 4-alpha-D-[(1->4)-alpha-D-glucanosyl]n trehalose to yield trehalose and (1->4)-alpha-D-glucan. PMID:22334583
  Location: Cytoplasm
  Evidence for the pathway: curator inference (PMID:22334583, PMID:8901122)
